Relations of Homo sapiens ZMYND19 in Comparative Toxicogenomics Database, through Pathway Commons
This database curates links between chemicals and genes. Its gene-to-gene pairs are inferred by rule, often only because both genes are linked to the same chemical, so the cited papers may not show a direct effect.

ZMYND19 has its expression controlled by PIK3CA [PMID 20453058].
ZMYND19 is affected by 2-methylcholine [PMID 21179406]; Copper [PMID 20971185]; N(alpha)-methyl-L-tryptophan [PMID 31054353]; aflatoxin B1 [PMID 19770486, 22100608]; all-trans-retinoic acid [PMID 17218384, 33167477]; benzo[a]pyrene diol epoxide I [PMID 19150397, 20382639]; cadmium atom [PMID 23369406]; cadmium dichloride [PMID 26472689]; formaldehyde [PMID 20655997]; paracetamol [PMID 26690555, 29067470, 33387578]; silicon dioxide [PMID 25895662]; sunitinib [PMID 31533062]; temozolomide [PMID 31758290]; tert-butyl hydroperoxide [PMID 29432895].